cardenolide glucosides biosynthesis

Organisms with evidence: not recorded in this copy
Source: MetaCyc

Identifier: PWY-6036
Pathway class: Glycosylation; Sterol Biosynthesis
Linked pathways: digitoxigenin -> digitoxigenin biosynthesis
Expected taxonomic range: Digitalis
Expected taxonomic range: Digitalis

Reaction steps:
1. UDP-α-D-digitoxose + digitoxigenin => evatromonoside + UDP + H+ (EC 2.4.1.-; RXN-20976)
   no enzyme is linked to this step in the database
2. UDP-α-D-digitoxose + evatromonoside => digitoxigenin didigitoxoside + UDP + H+ (EC 2.4.1.-; RXN-20978)
   no enzyme is linked to this step in the database
3. UDP-α-D-digitoxose + digitoxigenin didigitoxoside => digitoxin + UDP + H+ (EC 2.4.1.-; RXN-20967)
   no enzyme is linked to this step in the database
4. UDP-α-D-glucose + digitoxin => purpurea glycoside A + UDP + H+ (EC 2.4.1.M56; RXN-20968)
   enzyme: UDP-glucose:digitoxin 16'-O-glucosyltransferase, gene not recorded
5. purpurea glycoside A + a reduced [NADPH-hemoprotein reductase] + oxygen => deacetyl-lanatoside C + an oxidized [NADPH-hemoprotein reductase] + H2O (EC 1.14.14.M45; RXN-20969)
   enzyme: purpurea glycoside A 12β-hydroxylase, gene not recorded (protein digitoxin 12β-hydroxylase)
6. acetyl-CoA + deacetyl-lanatoside C => lanatoside C + coenzyme A (EC 2.3.1.M87; RXN-20981)
   enzyme: acetyl-CoA:deacetyl-lanatoside C 15'-O-acetyltransferase, gene not recorded (protein acetyl-CoA:digitoxin 15'-O-acetyltransferase)
7. acetyl-CoA + purpurea glycoside A => lanatoside A + coenzyme A (EC 2.3.1.M87; RXN-20980)
   enzyme: acetyl-CoA:purpurea glycoside A 15'-O-acetyltransferase, gene not recorded (protein acetyl-CoA:digitoxin 15'-O-acetyltransferase)
   follows step 4
8. lanatoside A + a reduced [NADPH-hemoprotein reductase] + oxygen => lanatoside C + an oxidized [NADPH-hemoprotein reductase] + H2O (EC 1.14.14.M45; RXN-20972)
   enzyme: lanatoside A 12β-hydroxylase, gene not recorded (protein digitoxin 12β-hydroxylase)
9. digitoxin + a reduced [NADPH-hemoprotein reductase] + oxygen => digoxin + an oxidized [NADPH-hemoprotein reductase] + H2O (EC 1.14.14.M45; RXN-20961)
   enzyme: digitoxin 12β-hydroxylase, gene not recorded
   follows step 3
10. acetyl-CoA + digitoxin => α-acetyldigitoxin + coenzyme A (EC 2.3.1.M87; RXN-20970)
   enzyme: acetyl-CoA:digitoxin 15'-O-acetyltransferase, gene not recorded
   follows step 3
11. UDP-α-D-fucopyranose + digitoxigenin => digiproside + UDP + H+ (EC 2.4.1.M57; RXN-9822)
   enzyme: UDP-α-D-fucose:digitoxigenin 3-O-fucosyltransferase, gene not recorded
12. UDP-α-D-glucose + digiproside => glucodigifucoside + UDP + H+ (EC 2.4.1.-; RXN-9823)
   enzyme: UDP-glucose:digiproside 4'-O-glucosyltransferase, gene not recorded
13. UDP-D-quinovose + digitoxigenin => (digitoxigenin-3β-yl)-β-D-quinovoside + UDP + H+ (EC 2.4.1.M58; RXN-9824)
   enzyme: UDP-quinovose:digitoxigenin 3-O-quinovosyltransferase, gene not recorded
14. UDP-α-D-glucose + (digitoxigenin-3β-yl)-β-D-quinovoside => glucodigitoxigenin 3-O-β-D-quinovoside + UDP + H+ (EC 2.4.1.-; RXN-20959)
   enzyme: UDP-glucose:(digitoxigenin-3β-yl)-β-D-quinovoside 4-O-glucosyltransferase, gene not recorded
15. UDP-α-D-glucose + evatromonoside => glucoevatromonoside + UDP + H+ (EC 2.4.1.M56; RXN-20977)
   enzyme: UDP-glucose:evatromonoside 16'-O-glucosyltransferase, gene not recorded (protein UDP-glucose:digitoxin 16'-O-glucosyltransferase)
   follows step 1
16. UDP-α-D-glucose + digitoxigenin => (digitoxigenin-3β-yl)-β-D-glucoside + UDP + H+ (EC 2.4.1.173; RXN-9821)
   enzyme: UDP-glucose:sterol 3-O-glucosyltransferase, gene not recorded
